Pathway figure: Quantitative Phosphoproteomics Reveals Crosstalk Between Phosphorylation and O-GlcNAc in the DNA Damage Response Pathway
Paper: Quantitative Phosphoproteomics Reveals Crosstalk Between Phosphorylation and O-GlcNAc in the DNA Damage Response Pathway. Jun Zhong, et al. Proteomics. ;15(0):591-607. PMC4564869, F3
Candidate Homo sapiens genes, from OCR of the figure and alias matching: OGT, SCX, HLA-DRB1

Caption: A schematic illustration of the SILAC-based quantitative whole proteomic/phosphoproteomic pipeline. Two populations of MEFs were cultured in ‘light’ or ‘heavy’ medium, separately. The cells grown in ‘light’ and ‘heavy’ medium were incubated in the presence of vehicle and 4-OHT, respectively. After lysis, the samples were mixed, digested with trypsin, desalted on a C18 column and subjected to lyophilization. 80% of the peptide mixture was subjected to anti-phosphotyrosine antibody-based phosphopeptide enrichment. The residual 20% of the peptide mixture was fractionated by SCX. The 90% of the SCX-fractionated peptides were merged and subjected to TiO2-based phosphopeptide enrichment. The enriched phosphopeptides from both enrichment methods were analyzed by LC-MS/MS. The residual 10% of SCX-fractionated peptides were also merged and analyzed by LC-MS/MS. The resulting high-resolution mass spectra reveal the changes of the phosphorylation status on each site and of the expression level of the protein by inducible deletion of OGT.
